ELOVL7 (Homo sapiens): relations recorded in Comparative Toxicogenomics Database
This database curates links between chemicals and genes. Its gene-to-gene pairs are inferred by rule, often only because both genes are linked to the same chemical, so the cited papers may not show a direct effect.

ELOVL7 has its expression controlled by NOG [PMID 27188386].
ELOVL7 is affected by 17beta-hydroxy-5alpha-androstan-3-one [PMID 29581250]; 4,4'-sulfonyldiphenol [PMID 31601247]; Enterolactone [PMID 19167446]; Lactic Acid [PMID 30851411]; N(alpha)-methyl-L-tryptophan [PMID 31054353]; Resveratrol [PMID 19167446]; S-(1,2-dichlorovinyl)-L-cysteine [PMID 35811015]; aflatoxin B1 [PMID 23630614, 25378103, 27153756]; all-trans-retinoic acid [PMID 21934132]; alpha phellandrene [PMID 25075043]; aristolochic acid A [PMID 33212167]; benzo[a]pyrene [PMID 21802500, 27901495]; chromium atom [PMID 21437242]; coumestrol [PMID 19167446]; cyclosporin A [PMID 19770486, 20106945, 25562108]; dorsomorphin [PMID 27188386]; enzalutamide [PMID 29581250]; folic acid [PMID 21867686, 25629700]; lipopolysaccharide [PMID 35811015]; methylmercury chloride [PMID 28001369]; nickel sulfate [PMID 22714537]; obeticholic acid [PMID 27939613]; paracetamol [PMID 22230336, 29067470, 29246445]; phenylmercury acetate [PMID 26272509, 27188386]; potassium chromate [PMID 22714537].
ELOVL7 is affected by silicon dioxide [PMID 23806026]; sunitinib [PMID 31533062]; trichostatin A [PMID 24935251]; urethane [PMID 28818685]; valproic acid [PMID 23179753, 29154799].